Organism: Homo sapiens
Source: HPA subcellular, additional location

Members (8):
HELZ, HS6ST3, LPIN2, NDC1, SIGLEC10, SSH3, ZSCAN29, ZYX

Category: Actin filaments;Plasma membrane